# rifamycin-B oxidase
EC 1.10.3.6
Class: Oxidoreductases > Acting on diphenols and related substances as donors > With oxygen as acceptor
Systematic name: rifamycin-B:oxygen oxidoreductase
Also called: rifamycin B oxidase

Reaction
- rifamycin B + O2 = rifamycin O + H2O2

Reactions in KEGG
- Rifamycin B + Oxygen <=> Rifamycin O + Hydrogen peroxide (R03736)

Substrates
- rifamycin B; O2

Products
- rifamycin O; H2O2

Comment
- Acts also on benzene-1,4-diol and, more slowly, on some other p-quinols. Not identical with EC 1.10.3.1 (catechol oxidase), EC 1.10.3.2 (laccase), EC 1.10.3.4 (o-aminophenol oxidase) or EC 1.10.3.5 (3-hydroxyanthranilate oxidase).

History
- EC 1.10.3.6 created 1986

References
- Han MH et al. Rifamycin B oxidase from Monocillium spp., a new type of diphenol oxidase. FEBS Lett 151:36-40 (1983) PMID:6825839
